NAAG (cpd09049) in ModelSEED biochemistry

formula C11H13N2O8, charge -3, mass 301.0; SMILES CC(=O)N[C@@H](CC(=O)[O-])C(=O)N[C@@H](CCC(=O)[O-])C(=O)[O-]; InChIKey OPVPGKGADVGKTG-BQBZGAKWSA-K

Synonyms: (2S)-2-{[(2S)-2-acetamido-3-carboxylatopropanoyl]amino}pentanedioate; N-acetyl-L-aspartyl-L-glutamate; Isospaglumic acid; N-Acetyl-L-aspartyl-L-glutamate; N-Acetyl-aspartyl-glutamate; N-Acetylaspartylglutamate; N-acetyl-alpha-L-aspartyl-L-glutamate; N-acetylaspartylglutamate

KEGG C12270; MetaCyc CPD-13266; ChEBI 76931

Formed in:
- ATP + L-Glutamate + N-Acetyl-L-aspartate <=> ADP + Phosphate + H+ + NAAG (rxn40420, EC 6.3.2.41, 6.3.2.42)
- H2O + N-Acetylaspartylglutamylglutamate <=> L-Glutamate + NAAG (rxn40430)
- H2O [inside] + ATP [inside] + NAAG [inside] => ADP [inside] + Phosphate [inside] + H+ [inside] + NAAG [outside] (rxn56153)
Consumed in:
- H2O + NAAG <=> L-Glutamate + N-Acetyl-L-aspartate (rxn40429, EC 3.4.17.21)
- ATP + L-Glutamate + NAAG <=> ADP + Phosphate + H+ + N-Acetylaspartylglutamylglutamate (rxn40434)